MNXR103706: RE2633

Reaction: Cholestane-3,7,12,24,25-pentol + NADP(+) = H(+) + 3alpha,7alpha,12alpha,25-tetrahydroxy-5beta-cholestane-24-one + NADPH
Mass and charge balanced.
Compounds:
- Cholestane-3,7,12,24,25-pentol (MNXM1105771; chebi:172123), C27H48O5, charge 0, SMILES C[C@H](CC[C@H](O)C(C)(C)O)[C@H]1CC[C@H]2[C@@H]3[C@H](O)C[C@@H]4C[C@H](O)CC[C@]4(C)[C@H]3C[C@H](O)[C@]12C
- NADP(+) (MNXM5; chebi:58349), C21H25N7O17P3, charge -3, SMILES NC(=O)C1=CC=C[N+]([C@@H]2O[C@H](COP(=O)([O-])OP(=O)([O-])OC[C@H]3O[C@@H](N4C=NC5=C4N=CN=C5N)[C@H](OP(=O)([O-])[O-])[C@@H]3O)[C@@H](O)[C@H]2O)=C1
- H(+) (MNXM1; mnx:PROTON), H, charge 1, SMILES [H+]
- 3alpha,7alpha,12alpha,25-tetrahydroxy-5beta-cholestane-24-one (MNXM729385; biggM:CE1274), C27H46O5, charge 0, SMILES CC(CCC(=O)C(C)(C)O)[C@H]1CCC2C3C(O)CC4CC(O)CC[C@]4(C)C3CC(O)[C@@]21C
- NADPH (MNXM738702; chebi:57783), C21H26N7O17P3, charge -4, SMILES NC(=O)C1=CN([C@@H]2O[C@H](COP(=O)([O-])OP(=O)([O-])OC[C@H]3O[C@@H](N4C=NC5=C4N=CN=C5N)[C@H](OP(=O)([O-])[O-])[C@@H]3O)[C@@H](O)[C@H]2O)C=CC1

The same reaction in each source database:
- BiGG RE2633C (RE2633): H+ + Nicotinamide adenine dinucleotide phosphate - reduced + 3alpha,7alpha,12alpha,25-tetrahydroxy-5beta-cholestane-24-one = Nicotinamide adenine dinucleotide phosphate + 5beta-cholestane-3alpha,7alpha,12alpha,24S,25-pentol
- BiGG RE2633R (RE2633): H+ + Nicotinamide adenine dinucleotide phosphate - reduced + 3alpha,7alpha,12alpha,25-tetrahydroxy-5beta-cholestane-24-one = Nicotinamide adenine dinucleotide phosphate + 5beta-cholestane-3alpha,7alpha,12alpha,24S,25-pentol
- VMH RE2633C: Nicotinamide adenine dinucleotide phosphate + 5beta-cholestane-3alpha,7alpha,12alpha,24S,25-pentol => h + Nicotinamide adenine dinucleotide phosphate - reduced + 3alpha,7alpha,12alpha,25-tetrahydroxy-5beta-cholestane-24-one
- VMH RE2633R: Nicotinamide adenine dinucleotide phosphate + 5beta-cholestane-3alpha,7alpha,12alpha,24S,25-pentol => h + Nicotinamide adenine dinucleotide phosphate - reduced + 3alpha,7alpha,12alpha,25-tetrahydroxy-5beta-cholestane-24-one
